Organism: Homo sapiens
Source: CORUM
Purification: molecular sieving
Reference: PMID 24532666

Subunits (5):
- EIF2B1 (eukaryotic translation initiation factor 2B subunit alpha): Translation initiation factor eIF2B subunit alpha; 2 copies
- EIF2B2 (eukaryotic translation initiation factor 2B subunit beta): Translation initiation factor eIF2B subunit beta; 2 copies
- EIF2B3 (eukaryotic translation initiation factor 2B subunit gamma): Translation initiation factor eIF2B subunit gamma; 2 copies
- EIF2B4 (eukaryotic translation initiation factor 2B subunit delta): Translation initiation factor eIF2B subunit delta; 2 copies
- EIF2B5 (eukaryotic translation initiation factor 2B subunit epsilon): Translation initiation factor eIF2B subunit epsilon; 2 copies

Complex: EIF2B1-EIF2B2-EIF2B3-EIF2B4-EIF2B5 complex
Synonyms: EIF2B(alpha, beta, gamma, delta, epsilon) complex
Functions: translation initiation factor activity; regulation of translational initiation
